EC 3.5.1.124, protein deglycase (SABIO-RK enzyme)
Other names: DJ-1 protein
Class: Hydrolases > Acting on carbon-nitrogen bonds, other than peptide bonds > In linear amides

Reactions measured:
- H2O + N-Acetyl-S-(1-hydroxy-2-oxopropyl)cysteine <-> Lactate + N-Acetylcysteine
- H2O + N2-Acetyl-N6-(1-hydroxy-2-oxopropyl)lysine <-> Lactate + N-Acetyllysine
- H2O + N2-Acetyl-N-omega-(1-hydroxy-2-oxopropyl)arginine <-> Lactate + N-Acetylarginine